Organism: Homo sapiens

Regulation collected from pathway and interaction resources:
1. Binding partners, no direction known: ERC2 [HPRD, Lit-BM-17; PMID 12923177]; GIT1 [HPRD, Lit-BM-17; PMID 12923177]; PIK3R1 [DOMINO, SPIKE; PMID 17474147]; PPFIA1 [HPRD, SPIKE; PMID 9624153, 16713569]

Intercellular roles and location: intracellular

Target: PPFIA3
Identifier: O75145
Protein name: Liprin-alpha-3